Possible Homo sapiens genes, matched automatically to the figure's text: NRF1, TFAM, SIRT1, NMNAT1, NAMPT

Caption: Schematic illustrating the effects of cardiac frataxin-deficiency on the development of mitochondrial (Mito) homeostatic dysregulation. (A) In 10 week-old frataxin KO mice hearts, enhanced mitochondrial proliferation was evident by the up-regulation of mitochondrial biogenesis (involving Pgc1α, Nrf1 and Tfam) and increased mtDNA. The increased Pgc1α protein could be potentiated by transcriptional regulation via increased Ampk and decreased Paris. Concurrently, there was also increased Pgc1α acetylation suggesting inhibition of the protein at 10 weeks, which could be due to decreased Sirt1 expression and activity caused by a feedback inhibition due to increased NAM. The NAD+ salvage pathway was also dysregulated with the inhibition of Nampt but up-regulation of Nmnat1, causing increased NAM and reduced NMN, respectively. Moreover, increased NAD+ consumption via increased glycolysis and Kreb cycle, together with decreased mitochondrial complex I activity, would result in a decreased NAD+: NADH ratio and impaired energy metabolism in 10 week KOs. (B) In FA, frataxin-deficiency progressively leads to LV mitochondrial iron-accumulation and inhibition of the electron transport chain that causes mitochondrial redox stress. Asymptomatic 4 week frataxin KO mice progressively develop a fatal, hypertrophic cardiomyopathy by 10 weeks. Our data in the frataxin-deficient heart identified progressive activation of: (1) mitochondrial dysfunction, involving the mitochondrial recruitment of Pink1 and Parkin observed from 4 week; (2) mitochondrial fission, involving mitochondrial translocation of Drp1 and increased Fis1 from 4 week; (3) mitochondrial fusion, involving enhanced Mfn1 and Opa1 expression that was significant at 10 weeks; and (4) mitophagy from 4 week, and increased autophagic flux at 10 week. Overall, there is progressive dysregulation of mitochondrial homeostasis in the frataxin-deficient heart that contributes to FA cardiac pathology.
Paper: Mechanisms of impaired mitochondrial homeostasis and NAD+ metabolism in a model of mitochondrial heart disease exhibiting redox active iron accumulation. Shannon Chiang, et al. Redox Biol. 2021 Oct;46:102038. PMC8379503, F8
Pathway figure: Impaired mitochondrial homeostasis and NAD+ metabolism in a model of mitochondrial heart disease exhibiting redox active iron accumulation
